pyridoxal 5'-phosphate salvage I (PLPSAL-PWY)

Organism: Pseudomonas aeruginosa PAO1
Source: PAMDB

Proteins:
Pyridoxine/pyridoxamine 5'-phosphate oxidase (pdxH, PA1049); Pyridoxamine kinase (pdxY, PA5516); probable pyridoxamine 5'-phosphate oxidase probable phenazine biosynthesis protein (phzG1, PA4216); probable pyridoxamine 5'-phosphate oxidase (phzG2, PA1905)

Metabolites:
Hydrogen ion; ATP; ADP; Water; Oxygen; Ammonium; Hydrogen peroxide; Pyridoxine; Pyridoxal; pyridoxamine; pyridoxine 5'-phosphate; pyridoxal 5'-phosphate; pyridoxamine 5'-phosphate